MNXR118616: reaction in the MetaNetX namespace

Reaction: 2 S-adenosyl-L-homocysteine (MNXM1102167) + diphosphate (MNXM11) + CO2 (MNXM13) + 2 NADP(+) (MNXM5) + 3-demethylubiquinol-6 (MNXM740444) + 2 H2O (WATER) = 2 S-adenosyl-L-methionine (MNXM1363767) + all-trans-hexaprenyl diphosphate (MNXM726465) + 4-methylsalicylic acid (MNXM734540) + 2 O2 (MNXM735438) + 2 NADPH (MNXM738702)
Not balanced or not checked.

The same reaction in each source database:
- ModelSEED rxn40868: 2 NADPH + 2 O2 + 2 S-Adenosyl-L-methionine + H+ + all-trans-Hexaprenyl diphosphate + 2,4-dihydroxybenzoate = 2 H2O + 2 NADP + CO2 + PPi + 2 S-Adenosyl-homocysteine + 2-hexaprenyl-3-methyl-5-hydroxy-6-methoxy-1,4-benzoquinol
